Relations of Homo sapiens TMEM119 in Comparative Toxicogenomics Database, through Pathway Commons
Gene-to-gene relations here were derived automatically, often by joining two papers through a shared chemical. They need not mean that one gene acts on the other.

TMEM119 has its expression controlled by TP53 [PMID 19946333].
TMEM119 has its state changed by AQP7 [PMID 11972053, 32406909]; AQP9 [PMID 11972053, 19341753, 32406909]; AS3MT [PMID 28537708, 32406909]; CTSL [PMID 23968587, 32406909]; GSTO1 [PMID 16930657, 32406909]; PNP [PMID 12928150, 19248796, 32406909]; SLCO1B1 [PMID 16479312, 32406909].
TMEM119 is affected by 2,2',5,5'-tetrachlorobiphenyl [PMID 36804509]; 2,3,7,8-tetrachlorodibenzodioxine [PMID 26377647, 36370075]; 2-methylcholine [PMID 21179406]; 4,4'-sulfonyldiphenol [PMID 34186270]; Arsenic Trioxide [PMID 26705709]; Bisphenol B [PMID 34186270]; aflatoxin B1 [PMID 30157460]; arsenite(3-) [PMID 32406909]; benzo[a]pyrene [PMID 20064835, 27901495]; benzo[a]pyrene diol epoxide I [PMID 20382639]; benzo[e]pyrene [PMID 30157460]; bisphenol A [PMID 29275510, 30951980, 32156529]; bisphenol F [PMID 34186270]; butanal [PMID 26079696]; cyclosporin A [PMID 27989131]; doxorubicin [PMID 29803840]; methapyrilene [PMID 30157460]; ozone [PMID 35430440]; temozolomide [PMID 31758290]; testosterone [PMID 33359661]; triclosan [PMID 30510588]; tunicamycin [PMID 22378314]; valproic acid [PMID 17963808, 25979313].
TMEM119 is in a complex with G3BP1.